Target: CXCR5
Organism: Homo sapiens
Identifier: P32302
Protein name: C-X-C chemokine receptor type 5

Regulation collected from pathway and interaction resources:
CXCL13 (C-X-C motif chemokine 13) activates CXCR5 [CellCall, CellChatDB, CellPhoneDB, CellTalkDB, DIP, DLRP, Fantom5, Guide2Pharma, HPMR, HPRD, ICELLNET, KEGG, Kirouac2010, Ramilowski2015, STRING, Wang, connectomeDB2020, iTALK, scConnect; PMID 9463416, 9486651, 28389721, 22913878, 22633458, 10699158]
CCL3 (C-C motif chemokine 3) activates CXCR5 [CellCall, DIP, Wang; PMID 11470772, 9312096]
CCL16 (C-C motif chemokine 16) activates CXCR5 [CellCall, DIP, Wang; PMID 11470772]
CCL4 (C-C motif chemokine 4) activates CXCR5 [CellCall, DIP, Wang; PMID 9312096]
CCL5 (C-C motif chemokine 5) activates CXCR5 [CellCall, DIP, Wang; PMID 9312096]
Signalling regulators without a cited paper, each activates CXCR5: CCL1, CCL11, CCL13, CCL14, CCL15, CCL17, CCL18, CCL19, CCL2, CCL20, CCL21, CCL22, CCL23, CCL24, CCL25, CCL26, CCL27, CCL28, CCL3L1, CCL4L1, CCL7, CCL8, CX3CL1, CXCL1, CXCL10, CXCL11, CXCL12, CXCL14, CXCL16, CXCL2, CXCL3, CXCL5, CXCL6, CXCL8, CXCL9, GRK1, GRK2, GRK3, GRK4, GRK5, GRK6, GRK7, PF4, PF4V1, PPBP, XCL1, XCL2 [Wang]
NFKB1 (Nuclear factor NF-kappa-B p105 subunit) induces transcription of CXCR5 [ExTRI, NTNU.Curated; PMID 21469117, 21677778]
NFATC3 (Nuclear factor of activated T-cells, cytoplasmic 3) induces transcription of CXCR5 [HTRI, HTRIdb, DoRothEA confidence D; PMID 14993281]
POU2F1 (POU domain, class 2, transcription factor 1) induces transcription of CXCR5 [DoRothEA-A, HTRI, HTRIdb, RegNetwork, TRED, DoRothEA confidence A; PMID 14993281]
RARA (Retinoic acid receptor alpha) induces transcription of CXCR5 [DoRothEA-A, ExTRI, HTRI, HTRIdb, TRRUST, DoRothEA confidence A; PMID 14993281]
RXRA (Retinoic acid receptor RXR-alpha) induces transcription of CXCR5 [DoRothEA-A, HTRI, HTRIdb, TRRUST, DoRothEA confidence A; PMID 14993281]

Intercellular roles and location: cell surface, extracellular, intracellular, plasma membrane, plasma membrane transmembrane, receptor, transmembrane